Organism: Homo sapiens

Steps in order:

(1) Phospholipase C-gamma1 binds to the activated EGF receptor
Inactive phospholipase C-gamma1 (PLCG1) binds to activated epidermal growth factor receptor (EGFR).
Inputs: PLCG1 [cytosol] + EGF-like ligands:p-6Y EGFR dimer [plasma membrane]
Outputs: Activated EGFR:PLC-gamma1 [plasma membrane]
Where:
  EGF-like ligands:p-6Y EGFR dimer = complex of 2 EGF-like ligands, 2 p-6Y-EGFR
  EGF-like ligands = any of EGF, TGFA(40-89), AREG(101-187), EPGN(23-154), BTC(32-111), EREG(63-108), HBEGF(63-148)
  p-6Y-EGFR: with O4'-phospho-L-tyrosine at 1016, O4'-phospho-L-tyrosine at 1069, O4'-phospho-L-tyrosine at 1092, O4'-phospho-L-tyrosine at 1110, O4'-phospho-L-tyrosine at 1172, O4'-phospho-L-tyrosine at 1197
  Activated EGFR:PLC-gamma1 = complex of PLCG1, EGF-like ligands:p-6Y EGFR dimer
References, PMID: 2472219, 2153914
Follows, from another pathway: EGFR autophosphorylation; Phosphorylation of EGFR by SRC kinase
Next: step 2

(2) EGFR activates PLC-gamma1 by phosphorylation
EGFR phosphorylates PLC-gamma1, thus activating it.
Inputs: Activated EGFR:PLC-gamma1 [plasma membrane] + 4 ATP [cytosol]
Outputs: Activated EGFR:Phospho-PLC-gamma1 [plasma membrane] + 4 ADP [cytosol]
Catalysed by: Activated EGFR:PLC-gamma1 [plasma membrane], protein tyrosine kinase activity (active unit: p-6Y-EGFR) (EC 2.7.10.2)
Where:
  Activated EGFR:Phospho-PLC-gamma1 = complex of p-PLCG1, EGF-like ligands:p-6Y EGFR dimer
  p-PLCG1: with O4'-phospho-L-tyrosine at 472, O4'-phospho-L-tyrosine at 771, O4'-phospho-L-tyrosine at 783, O4'-phospho-L-tyrosine at 1253
References, PMID: 2472219, 1689311
Next: step 3

(3) Active PLC-gamma1 dissociates from EGFR
Once activated PLC-gamma1 dissociates from EGFR, it can hydrolyze PIP2.
Inputs: Activated EGFR:Phospho-PLC-gamma1
Outputs: p-PLCG1 + EGF-like ligands:p-6Y EGFR dimer
Takes place in: plasma membrane
References, PMID: 10579907
Leads on, in another pathway, to: Active PLCG1 hydrolyses PIP2

Genes (9): AREG, BTC, EGF, EGFR, EPGN, EREG, HBEGF, PLCG1, TGFA

Name of the pathway: EGFR interacts with phospholipase C-gamma
Reactome R-HSA-212718; GO: signal transduction (GO:0007165)

Part of: Signaling by EGFR

Activated epidermal growth factor receptors (EGFR) can stimulate phosphatidylinositol (PI) turnover. Activated EGFR can activate phospholipase C-gamma1 (PLC-gamma1, i.e. PLCG1) which hydrolyses phosphatidylinositol 4,5-bisphosphate (PIP2) to inositol 1,4,5-triphosphate (IP3) and diacylglycerol (DAG). IP3 is instrumental in the release of calcium from intracellular stores and DAG is involved in protein kinase C activation.
References, PMID: 1501243